PI3K/Akt signaling pathway in cell migration
Cell migration in diabetic wound healing: Molecular mechanisms and therapeutic strategies (Review). Jielin Song, et al. Int J Mol Med. 2025 Aug;56(2). PMC12180913, F5

PI3K/Akt signaling pathway in cell migration. PI3K/Akt promotes cell migration via Rac1/Cdc42-mediated actin polymerization, integrin adhesion turnover and PIP3-dependent polarization. Created with BioRender.com. Rac, Ras-related C3 botulinum toxin substrate; PIP3, phosphatidylinositol (3,4,5)-trisphosphate; IRS, insulin receptor substrate; WASP, Wiskott-Aldrich syndrome protein; WAVE, WASP family verprolin-homologous protein; Arp, actin-related protein; GPCR, G protein-coupled receptor; ECM, extracellular matrix

Automatic matches of the figure's words to Homo sapiens gene names (unchecked): PTEN, RAC1, CDC42
